6 reactions in ModelSEED biochemistry, ordered through shared intermediates.

1. NADPH + O2 + H+ + Progesterone => H2O + NADP + 17alpha-Hydroxyprogesterone
  progesterone 17-hydroxylase, rxn26984; EC 1.14.99.9
2. NADPH + O2 + H+ + 17alpha-Hydroxyprogesterone => H2O + NADP + Cortodoxone
  17-hydroxyprogesterone 21-hydroxylase, rxn26985; EC 1.14.99.10
3. NADPH + O2 + H+ + Cortodoxone => H2O + NADP + Cortisol
  11-deoxycortisol oxidase, rxn26986; EC 1.14.15.4
4. O2 + Progesterone + Reduced flavin <=> H2O + Flavin
  unnamed reaction, rxn42014
5. O2 + 2 H+ + 17alpha-Hydroxyprogesterone + 2 Reduced-adrenal-ferredoxins <=> H2O + Cortodoxone + 2 Oxidized-adrenal-ferredoxins
  unnamed reaction, rxn44375
6. O2 + 2 H+ + Cortodoxone + 2 Reduced-adrenal-ferredoxins <=> H2O + Cortisol + 2 Oxidized-adrenal-ferredoxins
  unnamed reaction, rxn45455

The MetaCyc pathway above is glucocorticoid biosynthesis.
Classes: Hormone Biosynthesis
Contained in: superpathway of steroid hormone biosynthesis